Transcript and metabolite changes in the nucleotide sugar interconversion pathway
A Transcriptional and Metabolic Framework for Secondary Wall Formation in Arabidopsis. Zheng Li, et al. Plant Physiol. 2016 Oct;172(2):1334-1351. PMC5047112, F6

Transcript and metabolite changes in the nucleotide sugar interconversion pathway. The y axis indicates the relative metabolite levels, and the x axis displays time points after treatment. Error bars represent sd. Changes in transcript levels encoding enzymes/nucleotide sugar transporters are presented as log2-fold changes in comparison with the control (-treated VND7-VP16-GR plants) as colored boxes. Bins are colored in false-color code.

Candidate Homo sapiens genes, from OCR of the figure and alias matching: UGP2, UXS1, VCAN, USP2, PMM2
